D-alanine biosynthesis in Pseudomonas putida (strain ATCC 47054 / DSM 6125 / CFBP 8728 / NCIMB 11950 / KT2440)

Class: Amino-acid biosynthesis

Sub-pathway: D-alanine from L-alanine
Step 1 of 1: Alanine racemase, catabolic, gene dadX (PP_5269), UniProt Q88CB2, EC 5.1.1.1
  L-alanine = D-alanine [RHEA:20249] PMID:23995642
  Cofactors: pyridoxal 5'-phosphate
  Function: Isomerizes L-alanine to D-alanine which is then likely oxidized to pyruvate by DadA. Shows racemase activity with both alanine stereoisomers, negligible activity with D-cysteine and L-serine, and exhibits no activity with the remaining natural chiral amino acids.
  Evidence for the pathway: by sequence model
